iRC1080: Glycerolipid metabolism (part 3 of 4)
Organism: Chlamydomonas reinhardtii
348 reactions and 49 genes.

190. Phospholipid: diacylglycerol acyltransferase (16:0) (PLDAGAT1801819Z1602)
   1,2-Diacyl-sn-glycerol (1-octadecanoyl,2-(9Z)-octadecenoyl, 18:0/18:1(9Z)) + 1-(9Z)-octadecenoyl,2-hexadecanoyl-sn-glycerol 3-phosphate → 1-octadec-9-enoyl-sn-glycerol 3-phosphate + Triacylglycerol (18:0/18:1(9Z)/16:0)  (cytosol)
   Genes: CRv4_Au5_s2_g8928_t1

191. Phospholipid: diacylglycerol acyltransferase (16:0) (PLDAGAT18111Z18111Z1602)
   1,2-Diacyl-sn-glycerol (1,2-di-(11Z)-octadecenoyl, 18:1(11Z)/18:1(11Z)) + 1-(9Z)-octadecenoyl,2-hexadecanoyl-sn-glycerol 3-phosphate → 1-octadec-9-enoyl-sn-glycerol 3-phosphate + Triacylglycerol (18:1(11Z)/18:1(11Z)/16:0)  (cytosol)
   Genes: CRv4_Au5_s2_g8928_t1

192. Phospholipid: diacylglycerol acyltransferase (16:0) (PLDAGAT18111Z1819Z1602)
   1,2-Diacyl-sn-glycerol (1-(11Z)-octadecenoyl,2-(9Z)-octadecenoyl, 18:1(11Z)/18:1(9Z)) + 1-(9Z)-octadecenoyl,2-hexadecanoyl-sn-glycerol 3-phosphate → 1-octadec-9-enoyl-sn-glycerol 3-phosphate + Triacylglycerol (18:1(11Z)/18:1(9Z)/16:0)  (cytosol)
   Genes: CRv4_Au5_s2_g8928_t1

193. Glycerol-3-phosphate: acyl-coa acyltransferase (18:1(9Z)) (G3PAT1819Z)
   Glycerol 3-phosphate + (9Z)-octadecenoyl-coa → 1-octadec-9-enoyl-sn-glycerol 3-phosphate + CoA  (cytosol)
   Genes: CRv4_Au5_s6_g12863_t1

194. Betaine lipid synthase (3-amino-3-carboxypropyltransferase) (18:1(11Z)/18:1(9Z)) (ACPT18111Z1819Z)
   1,2-Diacyl-sn-glycerol (1-(11Z)-octadecenoyl,2-(9Z)-octadecenoyl, 18:1(11Z)/18:1(9Z)) + S-Adenosyl-L-methionine → 5-Methylthioadenosine + Diacylglycerolhomoserine (18:1(11Z)/18:1(9Z)) + H+  (cytosol)
   Genes: CRv4_Au5_s7_g13919_t1

195. Betaine lipid synthase (trimethylase) (18:1(11Z)/18:1(9Z)) (TM18111Z1819Z)
   3 S-Adenosyl-L-methionine + Diacylglycerolhomoserine (18:1(11Z)/18:1(9Z)) → 3 S-Adenosyl-L-homocysteine + Diacylglyceryl-N,N,N-trimethylhomoserine (18:1(11Z)/18:1(9Z)) + 3 H+  (cytosol)
   Genes: CRv4_Au5_s7_g13919_t1

196. Oleate desaturase (18:1(11Z)/18:2(9Z,12Z)) (DGTS) (DGTSDS18111Z1829Z12Z)
   Diacylglyceryl-N,N,N-trimethylhomoserine (18:1(11Z)/18:1(9Z)) + 2 NADH + O2 → Diacylglyceryl-N,N,N-trimethylhomoserine (18:1(11Z)/18:2(9Z,12Z)) + 2 H2O + 2 NAD+  (cytosol)
   Genes: CRv4_Au5_s13_g4859_t1 or CRv4_Au5_s13_g4871_t1 or CRv4_Au5_s17_g7267_t1

197. Delta5 desaturase (18:1(11Z)/18:3(5Z,9Z,12Z)) (DGTS) (DGTSD5DS18111Z1835Z9Z12Z)
   Diacylglyceryl-N,N,N-trimethylhomoserine (18:1(11Z)/18:2(9Z,12Z)) + 2 NADH + O2 → Diacylglyceryl-N,N,N-trimethylhomoserine (18:1(11Z)/18:3(5Z,9Z,12Z)) + 2 H2O + 2 NAD+  (cytosol)
   Genes: CRv4_Au5_s10_g712_t1 or CRv4_Au5_s13_g4871_t1 or CRv4_Au5_s17_g7267_t1

198. Linoleate desaturase (18:1(11Z)/18:4(5Z,9Z,12Z,15Z)) (DGTS) (DGTSDS18111Z1845Z9Z12Z15Z)
   Diacylglyceryl-N,N,N-trimethylhomoserine (18:1(11Z)/18:3(5Z,9Z,12Z)) + 2 NADH + O2 → Diacylglyceryl-N,N,N-trimethylhomoserine (18:1(11Z)/18:4(5Z,9Z,12Z,15Z)) + 2 H2O + 2 NAD+  (cytosol)
   Genes: CRv4_Au5_s1_g1717_t1 or CRv4_Au5_s1_g1718_t1 or CRv4_Au5_s1_g1719_t1 or CRv4_Au5_s13_g4871_t1 or CRv4_Au5_s17_g7267_t1

199. Phospholipid: diacylglycerol acyltransferase (16:0) (PLDAGAT18111Z1819Z1601)
   1,2-Diacyl-sn-glycerol (1-(11Z)-octadecenoyl,2-(9Z)-octadecenoyl, 18:1(11Z)/18:1(9Z)) + 1-(11Z)-octadecenoyl,2-hexadecanoyl-sn-glycerol 3-phosphate → 1-octadec-11-enoyl-sn-glycerol 3-phosphate + Triacylglycerol (18:1(11Z)/18:1(9Z)/16:0)  (cytosol)
   Genes: CRv4_Au5_s2_g8928_t1

200. Phospholipid: diacylglycerol acyltransferase (18:1(11Z)) (PLDAGAT18111Z1819Z18111Z1)
   1,2-Diacyl-sn-glycerol (1-(11Z)-octadecenoyl,2-(9Z)-octadecenoyl, 18:1(11Z)/18:1(9Z)) + 1-hexadecanoyl,2-(11Z)-octadecenoyl-sn-glycerol 3-phosphate → 1-hexadecanoyl-sn-glycerol 3-phosphate + Triacylglycerol (18:1(11Z)/18:1(9Z)/18:1(11Z))  (cytosol)
   Genes: CRv4_Au5_s2_g8928_t1

201. Phospholipid: diacylglycerol acyltransferase (18:1(11Z)) (PLDAGAT18111Z1819Z18111Z2)
   1,2-Diacyl-sn-glycerol (1-(11Z)-octadecenoyl,2-(9Z)-octadecenoyl, 18:1(11Z)/18:1(9Z)) + 1-(11Z)-octadecenoyl,2-(11Z)-octadecenoyl-sn-glycerol 3-phosphate → 1-octadec-11-enoyl-sn-glycerol 3-phosphate + Triacylglycerol (18:1(11Z)/18:1(9Z)/18:1(11Z))  (cytosol)
   Genes: CRv4_Au5_s2_g8928_t1

202. Phospholipid: diacylglycerol acyltransferase (18:1(9Z)) (PLDAGAT18111Z1819Z1819Z1)
   1,2-Diacyl-sn-glycerol (1-(11Z)-octadecenoyl,2-(9Z)-octadecenoyl, 18:1(11Z)/18:1(9Z)) + 1-hexadecanoyl,2-(9Z)-octadecenoyl-sn-glycerol 3-phosphate → 1-hexadecanoyl-sn-glycerol 3-phosphate + Triacylglycerol (18:1(11Z)/18:1(9Z)/18:1(9Z))  (cytosol)
   Genes: CRv4_Au5_s2_g8928_t1

203. Glycerol-3-phosphate: acyl-coa acyltransferase (18:1(11Z)) (G3PAT181_1)
   Glycerol 3-phosphate + (11Z)-octadecenoyl-coa → 1-octadec-11-enoyl-sn-glycerol 3-phosphate + CoA  (cytosol)
   Genes: CRv4_Au5_s6_g12863_t1

204. Phospholipid: diacylglycerol acyltransferase (16:0) (PLDAGAT18111Z18111Z1601)
   1,2-Diacyl-sn-glycerol (1,2-di-(11Z)-octadecenoyl, 18:1(11Z)/18:1(11Z)) + 1-(11Z)-octadecenoyl,2-hexadecanoyl-sn-glycerol 3-phosphate → 1-octadec-11-enoyl-sn-glycerol 3-phosphate + Triacylglycerol (18:1(11Z)/18:1(11Z)/16:0)  (cytosol)
   Genes: CRv4_Au5_s2_g8928_t1

205. Phospholipid: diacylglycerol acyltransferase (18:1(11Z)) (PLDAGAT18111Z18111Z18111Z1)
   1,2-Diacyl-sn-glycerol (1,2-di-(11Z)-octadecenoyl, 18:1(11Z)/18:1(11Z)) + 1-hexadecanoyl,2-(11Z)-octadecenoyl-sn-glycerol 3-phosphate → 1-hexadecanoyl-sn-glycerol 3-phosphate + Triacylglycerol (18:1(11Z)/18:1(11Z)/18:1(11Z))  (cytosol)
   Genes: CRv4_Au5_s2_g8928_t1

206. Phospholipid: diacylglycerol acyltransferase (18:1(11Z)) (PLDAGAT18111Z18111Z18111Z2)
   1,2-Diacyl-sn-glycerol (1,2-di-(11Z)-octadecenoyl, 18:1(11Z)/18:1(11Z)) + 1-(11Z)-octadecenoyl,2-(11Z)-octadecenoyl-sn-glycerol 3-phosphate → 1-octadec-11-enoyl-sn-glycerol 3-phosphate + Triacylglycerol (18:1(11Z)/18:1(11Z)/18:1(11Z))  (cytosol)
   Genes: CRv4_Au5_s2_g8928_t1

207. Phospholipid: diacylglycerol acyltransferase (18:1(9Z)) (PLDAGAT18111Z18111Z1819Z1)
   1,2-Diacyl-sn-glycerol (1,2-di-(11Z)-octadecenoyl, 18:1(11Z)/18:1(11Z)) + 1-hexadecanoyl,2-(9Z)-octadecenoyl-sn-glycerol 3-phosphate → 1-hexadecanoyl-sn-glycerol 3-phosphate + Triacylglycerol (18:1(11Z)/18:1(11Z)/18:1(9Z))  (cytosol)
   Genes: CRv4_Au5_s2_g8928_t1

208. Phospholipid: diacylglycerol acyltransferase (18:1(11Z)) (PLDAGAT1601819Z18111Z2)
   1,2-Diacyl-sn-glycerol (1-hexadecanoyl,2-(9Z)-octadecenoyl, 16:0/18:1(9Z)) + 1-(11Z)-octadecenoyl,2-(11Z)-octadecenoyl-sn-glycerol 3-phosphate → 1-octadec-11-enoyl-sn-glycerol 3-phosphate + Triacylglycerol (16:0/18:1(9Z)/18:1(11Z))  (cytosol)
   Genes: CRv4_Au5_s2_g8928_t1

209. Phospholipid: diacylglycerol acyltransferase (18:1(11Z)) (PLDAGAT1801819Z18111Z2)
   1,2-Diacyl-sn-glycerol (1-octadecanoyl,2-(9Z)-octadecenoyl, 18:0/18:1(9Z)) + 1-(11Z)-octadecenoyl,2-(11Z)-octadecenoyl-sn-glycerol 3-phosphate → 1-octadec-11-enoyl-sn-glycerol 3-phosphate + Triacylglycerol (18:0/18:1(9Z)/18:1(11Z))  (cytosol)
   Genes: CRv4_Au5_s2_g8928_t1

210. Phospholipid: diacylglycerol acyltransferase (16:0) (PLDAGAT1601819Z1601)
   1,2-Diacyl-sn-glycerol (1-hexadecanoyl,2-(9Z)-octadecenoyl, 16:0/18:1(9Z)) + 1-(11Z)-octadecenoyl,2-hexadecanoyl-sn-glycerol 3-phosphate → 1-octadec-11-enoyl-sn-glycerol 3-phosphate + Triacylglycerol (16:0/18:1(9Z)/16:0)  (cytosol)
   Genes: CRv4_Au5_s2_g8928_t1

211. Phospholipid: diacylglycerol acyltransferase (16:0) (PLDAGAT1801819Z1601)
   1,2-Diacyl-sn-glycerol (1-octadecanoyl,2-(9Z)-octadecenoyl, 18:0/18:1(9Z)) + 1-(11Z)-octadecenoyl,2-hexadecanoyl-sn-glycerol 3-phosphate → 1-octadec-11-enoyl-sn-glycerol 3-phosphate + Triacylglycerol (18:0/18:1(9Z)/16:0)  (cytosol)
   Genes: CRv4_Au5_s2_g8928_t1

212. Glycerol-3-phosphate: acyl-coa acyltransferase (18:0) (G3PAT180_1)
   Glycerol 3-phosphate + Octadecanoyl-coa → 1-octadecanoyl-sn-glycerol 3-phosphate + CoA  (cytosol)
   Genes: CRv4_Au5_s6_g12863_t1

213. Phospholipid: diacylglycerol acyltransferase (18:1(11Z)) (PLDAGAT1801819Z18111Z1)
   1,2-Diacyl-sn-glycerol (1-octadecanoyl,2-(9Z)-octadecenoyl, 18:0/18:1(9Z)) + 1-hexadecanoyl,2-(11Z)-octadecenoyl-sn-glycerol 3-phosphate → 1-hexadecanoyl-sn-glycerol 3-phosphate + Triacylglycerol (18:0/18:1(9Z)/18:1(11Z))  (cytosol)
   Genes: CRv4_Au5_s2_g8928_t1

214. Betaine lipid synthase (3-amino-3-carboxypropyltransferase) (16:0/18:1(9Z)) (ACPT1601819Z)
   1,2-Diacyl-sn-glycerol (1-hexadecanoyl,2-(9Z)-octadecenoyl, 16:0/18:1(9Z)) + S-Adenosyl-L-methionine → 5-Methylthioadenosine + Diacylglycerolhomoserine (16:0/18:1(9Z)) + H+  (cytosol)
   Genes: CRv4_Au5_s7_g13919_t1

215. Betaine lipid synthase (trimethylase) (16:0/18:1(9Z)) (TM1601819Z)
   3 S-Adenosyl-L-methionine + Diacylglycerolhomoserine (16:0/18:1(9Z)) → 3 S-Adenosyl-L-homocysteine + Diacylglyceryl-N,N,N-trimethylhomoserine (16:0/18:1(9Z)) + 3 H+  (cytosol)
   Genes: CRv4_Au5_s7_g13919_t1

216. Oleate desaturase (16:0/18:2(9Z,12Z)) (DGTSDS1601829Z12Z)
   Diacylglyceryl-N,N,N-trimethylhomoserine (16:0/18:1(9Z)) + 2 NADH + O2 → Diacylglyceryl-N,N,N-trimethylhomoserine (16:0/18:2(9Z,12Z)) + 2 H2O + 2 NAD+  (cytosol)
   Genes: CRv4_Au5_s13_g4859_t1 or CRv4_Au5_s13_g4871_t1 or CRv4_Au5_s17_g7267_t1

217. Delta5 desaturase (16:0/18:3(5Z,9Z,12Z)) (DGTSD5DS1601835Z9Z12Z)
   Diacylglyceryl-N,N,N-trimethylhomoserine (16:0/18:2(9Z,12Z)) + 2 NADH + O2 → Diacylglyceryl-N,N,N-trimethylhomoserine (16:0/18:3(5Z,9Z,12Z)) + 2 H2O + 2 NAD+  (cytosol)
   Genes: CRv4_Au5_s10_g712_t1 or CRv4_Au5_s13_g4871_t1 or CRv4_Au5_s17_g7267_t1

218. Linoleate desaturase (16:0/18:4(5Z,9Z,12Z,15Z)) (DGTSDS1601845Z9Z12Z15Z)
   Diacylglyceryl-N,N,N-trimethylhomoserine (16:0/18:3(5Z,9Z,12Z)) + 2 NADH + O2 → Diacylglyceryl-N,N,N-trimethylhomoserine (16:0/18:4(5Z,9Z,12Z,15Z)) + 2 H2O + 2 NAD+  (cytosol)
   Genes: CRv4_Au5_s1_g1717_t1 or CRv4_Au5_s1_g1718_t1 or CRv4_Au5_s1_g1719_t1 or CRv4_Au5_s13_g4871_t1 or CRv4_Au5_s17_g7267_t1

219. 1,2-diacyl-sn-glycerol acylhydrolase (16:0/18:1(9Z)) (DAGAH1601819Z)
   1,2-Diacyl-sn-glycerol (1-hexadecanoyl,2-(9Z)-octadecenoyl, 16:0/18:1(9Z)) + H2O → H+ + 1-monoacylglycerol (16:0) + Octadecenoate (18:1(9Z))  (cytosol)
   Genes: CRv4_Au5_s1_g1020_t1 or CRv4_Au5_s1_g2116_t1 or CRv4_Au5_s14_g5292_t1 or CRv4_Au5_s14_g5372_t1 or CRv4_Au5_s2_g9351_t1 or CRv4_Au5_s3_g11014_t1 or CRv4_Au5_s5_g12039_t1 or CRv4_Au5_s6_g12901_t1 or CRv4_Au5_s7_g13939_t1 or CRv4_Au5_s27_g10015_t1

220. 1-acylglycerol acylhydrolase (16:0) (MAGAH160)
   H2O + 1-monoacylglycerol (16:0) → Glycerol + H+ + Hexadecanoate (n-C16:0)  (cytosol)
   Genes: CRv4_Au5_s1_g1537_t1 or CRv4_Au5_s1_g1743_t1

221. Phospholipid: diacylglycerol acyltransferase (18:1(11Z)) (PLDAGAT1601819Z18111Z1)
   1,2-Diacyl-sn-glycerol (1-hexadecanoyl,2-(9Z)-octadecenoyl, 16:0/18:1(9Z)) + 1-hexadecanoyl,2-(11Z)-octadecenoyl-sn-glycerol 3-phosphate → 1-hexadecanoyl-sn-glycerol 3-phosphate + Triacylglycerol (16:0/18:1(9Z)/18:1(11Z))  (cytosol)
   Genes: CRv4_Au5_s2_g8928_t1

222. Phospholipid: diacylglycerol acyltransferase (18:1(11Z)) (PLDAGAT16018111Z18111Z1)
   1,2-Diacyl-sn-glycerol (1-hexadecanoyl,2-(11Z)-octadecenoyl, 16:0/18:1(11Z)) + 1-hexadecanoyl,2-(11Z)-octadecenoyl-sn-glycerol 3-phosphate → 1-hexadecanoyl-sn-glycerol 3-phosphate + Triacylglycerol (16:0/18:1(11Z)/18:1(11Z))  (cytosol)
   Genes: CRv4_Au5_s2_g8928_t1

223. Betaine lipid synthase (3-amino-3-carboxypropyltransferase) (16:0/18:1(11Z)) (ACPT16018111Z)
   1,2-Diacyl-sn-glycerol (1-hexadecanoyl,2-(11Z)-octadecenoyl, 16:0/18:1(11Z)) + S-Adenosyl-L-methionine → 5-Methylthioadenosine + Diacylglycerolhomoserine (16:0/18:1(11Z)) + H+  (cytosol)
   Genes: CRv4_Au5_s7_g13919_t1

224. Betaine lipid synthase (trimethylase) (16:0/18:1(11Z)) (TM16018111Z)
   3 S-Adenosyl-L-methionine + Diacylglycerolhomoserine (16:0/18:1(11Z)) → 3 S-Adenosyl-L-homocysteine + Diacylglyceryl-N,N,N-trimethylhomoserine (16:0/18:1(11Z)) + 3 H+  (cytosol)
   Genes: CRv4_Au5_s7_g13919_t1

225. 1,2-diacyl-sn-glycerol acylhydrolase (16:0/18:1(11Z)) (DAGAH16018111Z)
   1,2-Diacyl-sn-glycerol (1-hexadecanoyl,2-(11Z)-octadecenoyl, 16:0/18:1(11Z)) + H2O → H+ + 1-monoacylglycerol (16:0) + Octadecenoate (n-C18:1)  (cytosol)
   Genes: CRv4_Au5_s1_g1020_t1 or CRv4_Au5_s1_g2116_t1 or CRv4_Au5_s14_g5292_t1 or CRv4_Au5_s14_g5372_t1 or CRv4_Au5_s2_g9351_t1 or CRv4_Au5_s3_g11014_t1 or CRv4_Au5_s5_g12039_t1 or CRv4_Au5_s6_g12901_t1 or CRv4_Au5_s7_g13939_t1 or CRv4_Au5_s27_g10015_t1

226. Oleate desaturase (18:0/18:2(9Z,12Z)) (PEDS1801829Z12Z)
   2 NADH + O2 + Phosphatidylethanolamine (18:0/18:1(9Z)) → 2 H2O + 2 NAD+ + Phosphatidylethanolamine (18:0/18:2(9Z,12Z))  (cytosol)
   Genes: CRv4_Au5_s13_g4859_t1 or CRv4_Au5_s13_g4871_t1 or CRv4_Au5_s17_g7267_t1

227. Delta5 desaturase (18:0/18:3(5Z,9Z,12Z)) (PED5DS1801835Z9Z12Z)
   2 NADH + O2 + Phosphatidylethanolamine (18:0/18:2(9Z,12Z)) → 2 H2O + 2 NAD+ + Phosphatidylethanolamine (18:0/18:3(5Z,9Z,12Z))  (cytosol)
   Genes: CRv4_Au5_s10_g712_t1 or CRv4_Au5_s13_g4871_t1 or CRv4_Au5_s17_g7267_t1

228. Linoleate desaturase (18:0/18:4(5Z,9Z,12Z,15Z)) (PEDS1801845Z9Z12Z15Z)
   2 NADH + O2 + Phosphatidylethanolamine (18:0/18:3(5Z,9Z,12Z)) → 2 H2O + 2 NAD+ + Phosphatidylethanolamine (18:0/18:4(5Z,9Z,12Z,15Z))  (cytosol)
   Genes: CRv4_Au5_s1_g1717_t1 or CRv4_Au5_s1_g1718_t1 or CRv4_Au5_s1_g1719_t1 or CRv4_Au5_s13_g4871_t1 or CRv4_Au5_s17_g7267_t1

229. Oleate desaturase (18:1(11Z)/18:2(9Z,12Z)) (PE) (PEDS18111Z1829Z12Z)
   2 NADH + O2 + Phosphatidylethanolamine (18:1(11Z)/18:1(9Z)) → 2 H2O + 2 NAD+ + Phosphatidylethanolamine (18:1(11Z)/18:2(9Z,12Z))  (cytosol)
   Genes: CRv4_Au5_s13_g4859_t1 or CRv4_Au5_s13_g4871_t1 or CRv4_Au5_s17_g7267_t1

230. Delta5 desaturase (18:1(11Z)/18:3(5Z,9Z,12Z)) (PE) (PED5DS18111Z1835Z9Z12Z)
   2 NADH + O2 + Phosphatidylethanolamine (18:1(11Z)/18:2(9Z,12Z)) → 2 H2O + 2 NAD+ + Phosphatidylethanolamine (18:1(11Z)/18:3(5Z,9Z,12Z))  (cytosol)
   Genes: CRv4_Au5_s10_g712_t1 or CRv4_Au5_s13_g4871_t1 or CRv4_Au5_s17_g7267_t1

231. Linoleate desaturase (18:1(11Z)/18:4(5Z,9Z,12Z,15Z)) (PE) (PEDS18111Z1845Z9Z12Z15Z)
   2 NADH + O2 + Phosphatidylethanolamine (18:1(11Z)/18:3(5Z,9Z,12Z)) → 2 H2O + 2 NAD+ + Phosphatidylethanolamine (18:1(11Z)/18:4(5Z,9Z,12Z,15Z))  (cytosol)
   Genes: CRv4_Au5_s1_g1717_t1 or CRv4_Au5_s1_g1718_t1 or CRv4_Au5_s1_g1719_t1 or CRv4_Au5_s13_g4871_t1 or CRv4_Au5_s17_g7267_t1

232. Oleate desaturase (18:1(9Z)/18:2(9Z,12Z)) (PE) (PEDS1819Z1829Z12Z)
   2 NADH + O2 + Phosphatidylethanolamine (18:1(9Z)/18:1(9Z)) → 2 H2O + 2 NAD+ + Phosphatidylethanolamine (18:1(9Z)/18:2(9Z,12Z))  (cytosol)
   Genes: CRv4_Au5_s13_g4859_t1 or CRv4_Au5_s13_g4871_t1 or CRv4_Au5_s17_g7267_t1

233. Delta5 desaturase (18:1(9Z)/18:3(5Z,9Z,12Z)) (PE) (PED5DS1819Z1835Z9Z12Z)
   2 NADH + O2 + Phosphatidylethanolamine (18:1(9Z)/18:2(9Z,12Z)) → 2 H2O + 2 NAD+ + Phosphatidylethanolamine (18:1(9Z)/18:3(5Z,9Z,12Z))  (cytosol)
   Genes: CRv4_Au5_s10_g712_t1 or CRv4_Au5_s13_g4871_t1 or CRv4_Au5_s17_g7267_t1

234. Oleate desaturase (18:2(9Z,12Z)/18:3(5Z,9Z,12Z)) (PE) (PEDS1829Z12Z1835Z9Z12Z)
   2 NADH + O2 + Phosphatidylethanolamine (18:1(9Z)/18:3(5Z,9Z,12Z)) → 2 H2O + 2 NAD+ + Phosphatidylethanolamine (18:2(9Z,12Z)/18:3(5Z,9Z,12Z))  (cytosol)
   Genes: CRv4_Au5_s13_g4859_t1 or CRv4_Au5_s13_g4871_t1 or CRv4_Au5_s17_g7267_t1

235. Linoleate desaturase (18:1(9Z)/18:4(5Z,9Z,12Z,15Z)) (PE) (PEDS1819Z1845Z9Z12Z15Z)
   2 NADH + O2 + Phosphatidylethanolamine (18:1(9Z)/18:3(5Z,9Z,12Z)) → 2 H2O + 2 NAD+ + Phosphatidylethanolamine (18:1(9Z)/18:4(5Z,9Z,12Z,15Z))  (cytosol)
   Genes: CRv4_Au5_s1_g1717_t1 or CRv4_Au5_s1_g1718_t1 or CRv4_Au5_s1_g1719_t1 or CRv4_Au5_s13_g4871_t1 or CRv4_Au5_s17_g7267_t1

236. Sulfolipid 2'-O-acyltransferase (2'-18:3(5,9,12,15)/18:1(11Z)/16:0) (SQDGATCA18111Z160)
   Coniferonyl-coa + Sulfoquinovosyldiacylglycerol (1-(11Z)-octadecenoyl,2-hexadecanoyl, 18:1(11Z)/16:0) → 2'-O-all-cis-5,9,12,15-octadecatetraenoyl-sulfoquinovosyldiacylglycerol (2'-18:4(5,9,12,15)/18:1(11Z)/16:0) + CoA  (cytosol)

237. Sulfolipid 2'-O-acyltransferase (2'-18:4(5,9,12,15)/18:1(9Z)/16:0) (SQDGATCA1819Z160)
   Coniferonyl-coa + Sulfoquinovosyldiacylglycerol (1-(9Z)-octadecenoyl,2-hexadecanoyl, 18:1(9Z)/16:0) → 2'-O-all-cis-5,9,12,15-octadecatetraenoyl-sulfoquinovosyldiacylglycerol (2'-18:4(5,9,12,15)/18:1(9Z)/16:0) + CoA  (cytosol)

238. Oleate desaturase (2'-18:4(5Z,9Z,12Z,15Z)/18:2(9Z,12Z)/16:0) (ASQDCADS1829Z12Z160)
   2'-O-all-cis-5,9,12,15-octadecatetraenoyl-sulfoquinovosyldiacylglycerol (2'-18:4(5,9,12,15)/18:1(9Z)/16:0) + 2 NADH + O2 → 2'-O-all-cis-5,9,12,15-octadecatetraenoyl-sulfoquinovosyldiacylglycerol (2'-18:4(5,9,12,15)/18:2(9Z,12Z)/16:0) + 2 H2O + 2 NAD+  (cytosol)
   Genes: CRv4_Au5_s13_g4859_t1 or CRv4_Au5_s13_g4871_t1 or CRv4_Au5_s17_g7267_t1

239. Linoleate desaturase (2'-18:4(5Z,9Z,12Z,15Z)/18:3(9Z,12Z,15Z)/16:0) (ASQDCADS1839Z12Z15Z160)
   2'-O-all-cis-5,9,12,15-octadecatetraenoyl-sulfoquinovosyldiacylglycerol (2'-18:4(5,9,12,15)/18:2(9Z,12Z)/16:0) + 2 NADH + O2 → 2'-O-all-cis-5,9,12,15-octadecatetraenoyl-sulfoquinovosyldiacylglycerol (2'-18:4(5,9,12,15)/18:3(9Z,12Z,15Z)/16:0) + 2 H2O + 2 NAD+  (cytosol)
   Genes: CRv4_Au5_s1_g1717_t1 or CRv4_Au5_s1_g1718_t1 or CRv4_Au5_s1_g1719_t1 or CRv4_Au5_s13_g4871_t1 or CRv4_Au5_s17_g7267_t1

240. Sulfolipid 2'-O-acyltransferase (2'-18:3(5,9,12)/18:1(11Z)/16:0) (SQDGATPA18111Z160)
   Pinolenyl-coa + Sulfoquinovosyldiacylglycerol (1-(11Z)-octadecenoyl,2-hexadecanoyl, 18:1(11Z)/16:0) → 2'-O-all-cis-5,9,12-octadecatrienoyl-sulfoquinovosyldiacylglycerol (2'-18:3(5,9,12)/18:1(11Z)/16:0) + CoA  (cytosol)

241. Sulfolipid 2'-O-acyltransferase (2'-18:3(5,9,12)/18:1(9Z)/16:0) (SQDGATPA1819Z160)
   Pinolenyl-coa + Sulfoquinovosyldiacylglycerol (1-(9Z)-octadecenoyl,2-hexadecanoyl, 18:1(9Z)/16:0) → 2'-O-all-cis-5,9,12-octadecatrienoyl-sulfoquinovosyldiacylglycerol (2'-18:3(5,9,12)/18:1(9Z)/16:0) + CoA  (cytosol)

242. Oleate desaturase (2'-18:3(5Z,9Z,12Z)/18:2(9Z,12Z)/16:0) (ASQDPADS1829Z12Z160)
   2'-O-all-cis-5,9,12-octadecatrienoyl-sulfoquinovosyldiacylglycerol (2'-18:3(5,9,12)/18:1(9Z)/16:0) + 2 NADH + O2 → 2'-O-all-cis-5,9,12-octadecatrienoyl-sulfoquinovosyldiacylglycerol (2'-18:3(5,9,12)/18:2(9Z,12Z)/16:0) + 2 H2O + 2 NAD+  (cytosol)
   Genes: CRv4_Au5_s13_g4859_t1 or CRv4_Au5_s13_g4871_t1 or CRv4_Au5_s17_g7267_t1

243. Linoleate desaturase (2'-18:3(5Z,9Z,12Z)/18:3(9Z,12Z,15Z)/16:0) (ASQDPADS1839Z12Z15Z160)
   2'-O-all-cis-5,9,12-octadecatrienoyl-sulfoquinovosyldiacylglycerol (2'-18:3(5,9,12)/18:2(9Z,12Z)/16:0) + 2 NADH + O2 → 2'-O-all-cis-5,9,12-octadecatrienoyl-sulfoquinovosyldiacylglycerol (2'-18:3(5,9,12)/18:3(9Z,12Z,15Z)/16:0) + 2 H2O + 2 NAD+  (cytosol)
   Genes: CRv4_Au5_s1_g1717_t1 or CRv4_Au5_s1_g1718_t1 or CRv4_Au5_s1_g1719_t1 or CRv4_Au5_s13_g4871_t1 or CRv4_Au5_s17_g7267_t1

244. Glycerol-3-phosphate acyltransferase (C16:0) (G3PAT160h), EC 2.3.1.15
   Glycerol 3-phosphate + Palmitoyl-ACP (n-C16:0ACP) → 1-hexadecanoyl-sn-glycerol 3-phosphate + Acyl carrier protein  (chloroplast)
   Genes: CRv4_Au5_s13_g4608_t1 and CRv4_Au5_s2_g9657_t1

245. 1-hexadecanoyl-sn-glycerol 3-phosphate O-acyltransferase ((9Z)-C18:1) (ACP substrate) (AGPAT1601819Zh)
   1-hexadecanoyl-sn-glycerol 3-phosphate + Cis-octadec-9-enoyl-[acyl-carrier protein] ((9Z)-n-C18:1) → Acyl carrier protein + 1-hexadecanoyl,2-(9Z)-octadecenoyl-sn-glycerol 3-phosphate  (chloroplast)
   Genes: CRv4_Au5_s13_g4608_t1 and CRv4_Au5_s2_g9504_t1

246. Phosphatidate phosphatase (16:0/18:1(9Z)), chloroplast (PAPA1601819Zh)
   H2O + 1-hexadecanoyl,2-(9Z)-octadecenoyl-sn-glycerol 3-phosphate → 1,2-Diacyl-sn-glycerol (1-hexadecanoyl,2-(9Z)-octadecenoyl, 16:0/18:1(9Z)) + Phosphate  (chloroplast)
   Genes: CRv4_Au5_s5_g11963_t1 or CRv4_Au5_s5_g12146_t1

247. Diacylglycerol kinase (16:0/18:1(9Z)), chloroplast (DAGK1601819Zh)
   1,2-Diacyl-sn-glycerol (1-hexadecanoyl,2-(9Z)-octadecenoyl, 16:0/18:1(9Z)) + ATP → ADP + H+ + 1-hexadecanoyl,2-(9Z)-octadecenoyl-sn-glycerol 3-phosphate  (chloroplast)
   Genes: CRv4_Au5_s7_g13684_t1

248. 1-hexadecanoyl-sn-glycerol 3-phosphate O-acyltransferase (n-C16:0) (ACP substrate) (AGPAT160h), EC 2.3.1.51
   1-hexadecanoyl-sn-glycerol 3-phosphate + Palmitoyl-ACP (n-C16:0ACP) → Acyl carrier protein + 1,2-dihexadecanoyl-sn-glycerol 3-phosphate  (chloroplast)
   Genes: CRv4_Au5_s13_g4608_t1 and CRv4_Au5_s2_g9504_t1

249. Phosphatidate phosphatase (n-C16:0) (PAPA160h), EC 3.1.3.4
   H2O + 1,2-dihexadecanoyl-sn-glycerol 3-phosphate → 1,2-Diacyl-sn-glycerol (dihexadecanoyl, n-C16:0) + Phosphate  (chloroplast)
   Genes: CRv4_Au5_s5_g11963_t1 or CRv4_Au5_s5_g12146_t1

250. Diacylglycerol kinase (n-C16:0) (DAGK160h), EC 2.7.1.107
   1,2-Diacyl-sn-glycerol (dihexadecanoyl, n-C16:0) + ATP → ADP + H+ + 1,2-dihexadecanoyl-sn-glycerol 3-phosphate  (chloroplast)
   Genes: CRv4_Au5_s7_g13684_t1

251. Sulfolipid synthase (16:0/16:0) (SQDGS160)
   1,2-Diacyl-sn-glycerol (dihexadecanoyl, n-C16:0) + UDP-6-sulfoquinovose → H+ + Sulfoquinovosyldiacylglycerol (n-C16 0) + UDP  (chloroplast)
   Genes: CRv4_Au5_s1_g1736_t1

252. Glycerol-3-phosphate acyltransferase (C18:0) (G3PAT180h), EC 2.3.1.15
   Glycerol 3-phosphate + Octadecanoyl-ACP (n-C18:0ACP) → 1-octadecanoyl-sn-glycerol 3-phosphate + Acyl carrier protein  (chloroplast)
   Genes: CRv4_Au5_s13_g4608_t1 and CRv4_Au5_s2_g9657_t1

253. 1-octadecanoyl-sn-glycerol 3-phosphate O-acyltransferase ((9Z)-C18:1) (ACP substrate) (AGPAT1801819Zh)
   1-octadecanoyl-sn-glycerol 3-phosphate + Cis-octadec-9-enoyl-[acyl-carrier protein] ((9Z)-n-C18:1) → Acyl carrier protein + 1-octadecanoyl,2-(9Z)-octadecenoyl-sn-glycerol 3-phosphate  (chloroplast)
   Genes: CRv4_Au5_s13_g4608_t1 and CRv4_Au5_s2_g9504_t1

254. Phosphatidate phosphatase (18:0/18:1(9Z)), chloroplast (PAPA1801819Zh)
   H2O + 1-octadecanoyl,2-(9Z)-octadecenoyl-sn-glycerol 3-phosphate → 1,2-Diacyl-sn-glycerol (1-octadecanoyl,2-(9Z)-octadecenoyl, 18:0/18:1(9Z)) + Phosphate  (chloroplast)
   Genes: CRv4_Au5_s5_g11963_t1 or CRv4_Au5_s5_g12146_t1

255. Diacylglycerol kinase (18:0/18:1(9Z)), chloroplast (DAGK1801819Zh)
   1,2-Diacyl-sn-glycerol (1-octadecanoyl,2-(9Z)-octadecenoyl, 18:0/18:1(9Z)) + ATP → ADP + H+ + 1-octadecanoyl,2-(9Z)-octadecenoyl-sn-glycerol 3-phosphate  (chloroplast)
   Genes: CRv4_Au5_s7_g13684_t1

256. Glycerol-3-phosphate acyltransferase ((9Z)-C18:1) (G3PAT1819Zh)
   Glycerol 3-phosphate + Cis-octadec-9-enoyl-[acyl-carrier protein] ((9Z)-n-C18:1) → 1-octadec-9-enoyl-sn-glycerol 3-phosphate + Acyl carrier protein  (chloroplast)
   Genes: CRv4_Au5_s13_g4608_t1 and CRv4_Au5_s2_g9657_t1

257. 1-octadec-9-enoyl-sn-glycerol 3-phosphateO-acyltransferase (n-C16:0) (ACP substrate) (AGPAT1819Z160h)
   1-octadec-9-enoyl-sn-glycerol 3-phosphate + Palmitoyl-ACP (n-C16:0ACP) → Acyl carrier protein + 1-(9Z)-octadecenoyl,2-hexadecanoyl-sn-glycerol 3-phosphate  (chloroplast)
   Genes: CRv4_Au5_s13_g4608_t1 and CRv4_Au5_s2_g9504_t1

258. Phosphatidate phosphatase (18:1(9Z)/16:0) (PAPA1819Z160h)
   H2O + 1-(9Z)-octadecenoyl,2-hexadecanoyl-sn-glycerol 3-phosphate → 1,2-Diacyl-sn-glycerol (1-(9Z)-octadecenoyl,2-hexadecanoyl, 18:1(9Z)/16:0) + Phosphate  (chloroplast)
   Genes: CRv4_Au5_s5_g11963_t1 or CRv4_Au5_s5_g12146_t1

259. Diacylglycerol kinase (18:1(9Z)/16:0) (DAGK1819Z160h)
   1,2-Diacyl-sn-glycerol (1-(9Z)-octadecenoyl,2-hexadecanoyl, 18:1(9Z)/16:0) + ATP → ADP + H+ + 1-(9Z)-octadecenoyl,2-hexadecanoyl-sn-glycerol 3-phosphate  (chloroplast)
   Genes: CRv4_Au5_s7_g13684_t1

260. Monogalactosyldiacylglycerol synthase (18:1(9Z)/16:0) (MGDGS1819Z160)
   1,2-Diacyl-sn-glycerol (1-(9Z)-octadecenoyl,2-hexadecanoyl, 18:1(9Z)/16:0) + UDPgalactose → H+ + Monogalactosyldiacylglycerol (1-(9Z)-octadecenoyl,2-hexadecanoyl, 18:1(9Z)/16:0) + UDP  (chloroplast)
   Genes: CRv4_Au5_s13_g4766_t1

261. Digalactosyldiacylglycerol synthase (18:1(9Z)/16:0) (DGDGS1819Z160)
   Monogalactosyldiacylglycerol (1-(9Z)-octadecenoyl,2-hexadecanoyl, 18:1(9Z)/16:0) + UDPgalactose → Digalactosyldiacylglycerol (1-(9Z)-octadecenoyl,2-hexadecanoyl, 18:1(9Z)/16:0) + H+ + UDP  (chloroplast)
   Genes: CRv4_Au5_s13_g4734_t1

262. Digalatcosyldiacylglycerol palmitate delta7-desaturase (18:1(9Z)/16:1(7Z)) (DGDGD7DS1819Z1617Z)
   Digalactosyldiacylglycerol (1-(9Z)-octadecenoyl,2-hexadecanoyl, 18:1(9Z)/16:0) + Oxidized ferredoxin + 4 NADPH + O2 → Digalactosyldiacylglycerol (1-(9Z)-octadecenoyl,2-(7Z)-hexadecenoyl, 18:1(9Z)/16:1(7Z)) + Reduced ferredoxin + 2 H2O + 4 NADP+  (chloroplast)
   Genes: (CRv4_Au5_s13_g4871_t1 and CRv4_Au5_s16_g6229_t1) or (CRv4_Au5_s13_g4871_t1 and CRv4_Au5_s17_g7064_t1) or (CRv4_Au5_s13_g4871_t1 and CRv4_Au5_s3_g10824_t1) or (CRv4_Au5_s13_g4871_t1 and CRv4_Au5_s6_g13523_t1) or (CRv4_Au5_s13_g4871_t1 and CRv4_Au5_s7_g14133_t1) or (CRv4_Au5_s9_g15418_t1 and CRv4_Au5_s16_g6229_t1) or (CRv4_Au5_s9_g15418_t1 and CRv4_Au5_s17_g7064_t1) or (CRv4_Au5_s9_g15418_t1 and CRv4_Au5_s3_g10824_t1) or (CRv4_Au5_s9_g15418_t1 and CRv4_Au5_s6_g13523_t1) or (CRv4_Au5_s9_g15418_t1 and CRv4_Au5_s7_g14133_t1)

263. Digalactosyl-diacylglycerol galactohydrolase (18:1(9Z)/16:1(7Z)) (DGDGGH1819Z1617Z)
   Digalactosyldiacylglycerol (1-(9Z)-octadecenoyl,2-(7Z)-hexadecenoyl, 18:1(9Z)/16:1(7Z)) + H2O → D-Galactose + Monogalactosyldiacylglycerol (1-(9Z)-octadecenoyl,2-(7Z)-hexadecenoyl, 18:1(9Z)/16:1(7Z))  (chloroplast)
   Genes: CRv4_Au5_s1_g1496_t1

264. Omega-6 desaturase (18:1(9Z)/16:2(7Z,10Z)) (MGDG) (MGDGW6DS1819Z1627Z10Z)
   Oxidized ferredoxin + Monogalactosyldiacylglycerol (1-(9Z)-octadecenoyl,2-(7Z)-hexadecenoyl, 18:1(9Z)/16:1(7Z)) + 4 NADPH + O2 → Reduced ferredoxin + 2 H2O + Monogalactosyldiacylglycerol (1-(9Z)-octadecenoyl,2-(7Z,10Z)-hexadecadienoyl, 18:1(9Z)/16:2(7Z,10Z)) + 4 NADP+  (chloroplast)
   Genes: (CRv4_Au5_s13_g4871_t1 and CRv4_Au5_s16_g6229_t1) or (CRv4_Au5_s13_g4871_t1 and CRv4_Au5_s17_g7064_t1) or (CRv4_Au5_s13_g4871_t1 and CRv4_Au5_s3_g10824_t1) or (CRv4_Au5_s13_g4871_t1 and CRv4_Au5_s6_g13523_t1) or (CRv4_Au5_s13_g4871_t1 and CRv4_Au5_s7_g14133_t1)

265. Omega-3 desaturase (18:1(9Z)/16:3(7Z,10Z,13Z)) (MGDG) (MGDGW3DS1819Z1637Z10Z13Z)
   Oxidized ferredoxin + Monogalactosyldiacylglycerol (1-(9Z)-octadecenoyl,2-(7Z,10Z)-hexadecadienoyl, 18:1(9Z)/16:2(7Z,10Z)) + 4 NADPH + O2 → Reduced ferredoxin + 2 H2O + Monogalactosyldiacylglycerol (1-(9Z)-octadecenoyl,2-(7Z,10Z,13Z)-hexadecatrienoyl, 18:1(9Z)/16:3(7Z,10Z,13Z)) + 4 NADP+  (chloroplast)
   Genes: (CRv4_Au5_s1_g1737_t1 and CRv4_Au5_s16_g6229_t1) or (CRv4_Au5_s1_g1737_t1 and CRv4_Au5_s17_g7064_t1) or (CRv4_Au5_s1_g1737_t1 and CRv4_Au5_s3_g10824_t1) or (CRv4_Au5_s1_g1737_t1 and CRv4_Au5_s6_g13523_t1) or (CRv4_Au5_s1_g1737_t1 and CRv4_Au5_s7_g14133_t1)

266. Omega-6 desaturase (18:2(9Z,12Z)/16:3(7Z,10Z,13Z)) (MGDG) (MGDGW6DS1829Z12Z1637Z10Z13Z)
   Oxidized ferredoxin + Monogalactosyldiacylglycerol (1-(9Z)-octadecenoyl,2-(7Z,10Z,13Z)-hexadecatrienoyl, 18:1(9Z)/16:3(7Z,10Z,13Z)) + 4 NADPH + O2 → Reduced ferredoxin + 2 H2O + Monogalactosyldiacylglycerol (1-(9Z,12Z)-octadecadienoyl,2-(7Z,10Z,13Z)-hexadecatrienoyl, 18:2(9Z,12Z)/16:3(7Z,10Z,13Z)) + 4 NADP+  (chloroplast)
   Genes: (CRv4_Au5_s13_g4871_t1 and CRv4_Au5_s16_g6229_t1) or (CRv4_Au5_s13_g4871_t1 and CRv4_Au5_s17_g7064_t1) or (CRv4_Au5_s13_g4871_t1 and CRv4_Au5_s3_g10824_t1) or (CRv4_Au5_s13_g4871_t1 and CRv4_Au5_s6_g13523_t1) or (CRv4_Au5_s13_g4871_t1 and CRv4_Au5_s7_g14133_t1)

267. Omega-3 desaturase (18:3(9Z,12Z,15Z)/16:3(7Z,10Z,13Z)) (MGDG) (MGDGW3DS1839Z12Z15Z1637Z10Z13Z1)
   Oxidized ferredoxin + Monogalactosyldiacylglycerol (1-(9Z,12Z)-octadecadienoyl,2-(7Z,10Z,13Z)-hexadecatrienoyl, 18:2(9Z,12Z)/16:3(7Z,10Z,13Z)) + 4 NADPH + O2 → Reduced ferredoxin + 2 H2O + Monogalactosyldiacylglycerol (1-(9Z,12Z,15Z)-octadecatrienoyl,2-(7Z,10Z,13Z)-hexadecatrienoyl, 18:3(9Z,12Z,15Z)/16:3(7Z,10Z,13Z)) + 4 NADP+  (chloroplast)
   Genes: (CRv4_Au5_s1_g1737_t1 and CRv4_Au5_s16_g6229_t1) or (CRv4_Au5_s1_g1737_t1 and CRv4_Au5_s17_g7064_t1) or (CRv4_Au5_s1_g1737_t1 and CRv4_Au5_s3_g10824_t1) or (CRv4_Au5_s1_g1737_t1 and CRv4_Au5_s6_g13523_t1) or (CRv4_Au5_s1_g1737_t1 and CRv4_Au5_s7_g14133_t1)

268. Omega-3 desaturase (18:3(9Z,12Z,15Z)/16:4(4Z,7Z,10Z,13Z)) (MGDG) (MGDGW3DS1839Z12Z15Z1644Z7Z10Z13Z2)
   Oxidized ferredoxin + Monogalactosyldiacylglycerol (1-(9Z,12Z,15Z)-octadecatrienoyl,2-(7Z,10Z,13Z)-hexadecatrienoyl, 18:3(9Z,12Z,15Z)/16:3(7Z,10Z,13Z)) + 4 NADPH + O2 → Reduced ferredoxin + 2 H2O + Monogalactosyldiacylglycerol (1-(9Z,12Z,15Z)-octadecatrienoyl,2-(4Z,7Z,10Z,13Z)-hexadecatetraenoyl, 18:3(9Z,12Z,15Z)/16:4(4Z,7Z,10Z,13Z)) + 4 NADP+  (chloroplast)
   Genes: (CRv4_Au5_s1_g1737_t1 and CRv4_Au5_s16_g6229_t1) or (CRv4_Au5_s1_g1737_t1 and CRv4_Au5_s17_g7064_t1) or (CRv4_Au5_s1_g1737_t1 and CRv4_Au5_s3_g10824_t1) or (CRv4_Au5_s1_g1737_t1 and CRv4_Au5_s6_g13523_t1) or (CRv4_Au5_s1_g1737_t1 and CRv4_Au5_s7_g14133_t1)

269. Monogalatcosyldiacylglycerol 16-carbon delta4-desaturase (18:2(9Z,12Z)/16:4(4Z,7Z,10Z,13Z)) (MGDGD4DS1829Z12Z1644Z7Z10Z13Z)
   Oxidized ferredoxin + Monogalactosyldiacylglycerol (1-(9Z,12Z)-octadecadienoyl,2-(7Z,10Z,13Z)-hexadecatrienoyl, 18:2(9Z,12Z)/16:3(7Z,10Z,13Z)) + 4 NADPH + O2 → Reduced ferredoxin + 2 H2O + Monogalactosyldiacylglycerol (1-(9Z,12Z)-octadecadienoyl,2-(4Z,7Z,10Z,13Z)-hexadecatetraenoyl, 18:2(9Z,12Z)/16:4(4Z,7Z,10Z,13Z)) + 4 NADP+  (chloroplast)
   Genes: CRv4_Au5_s16_g6229_t1 or CRv4_Au5_s17_g7064_t1 or CRv4_Au5_s3_g10824_t1 or CRv4_Au5_s6_g13523_t1 or CRv4_Au5_s7_g14133_t1

270. Omega-3 desaturase (18:3(9Z,12Z,15Z)/16:4(4Z,7Z,10Z,13Z)) (MGDG) (MGDGW3DS1839Z12Z15Z1644Z7Z10Z13Z1)
   Oxidized ferredoxin + Monogalactosyldiacylglycerol (1-(9Z,12Z)-octadecadienoyl,2-(4Z,7Z,10Z,13Z)-hexadecatetraenoyl, 18:2(9Z,12Z)/16:4(4Z,7Z,10Z,13Z)) + 4 NADPH + O2 → Reduced ferredoxin + 2 H2O + Monogalactosyldiacylglycerol (1-(9Z,12Z,15Z)-octadecatrienoyl,2-(4Z,7Z,10Z,13Z)-hexadecatetraenoyl, 18:3(9Z,12Z,15Z)/16:4(4Z,7Z,10Z,13Z)) + 4 NADP+  (chloroplast)
   Genes: (CRv4_Au5_s1_g1737_t1 and CRv4_Au5_s16_g6229_t1) or (CRv4_Au5_s1_g1737_t1 and CRv4_Au5_s17_g7064_t1) or (CRv4_Au5_s1_g1737_t1 and CRv4_Au5_s3_g10824_t1) or (CRv4_Au5_s1_g1737_t1 and CRv4_Au5_s6_g13523_t1) or (CRv4_Au5_s1_g1737_t1 and CRv4_Au5_s7_g14133_t1)

271. Monogalatcosyldiacylglycerol 16-carbon delta4-desaturase (18:1(9Z)/16:4(4Z,7Z,10Z,13Z)) (MGDGD4DS1819Z1644Z7Z10Z13Z)
   Oxidized ferredoxin + Monogalactosyldiacylglycerol (1-(9Z)-octadecenoyl,2-(7Z,10Z,13Z)-hexadecatrienoyl, 18:1(9Z)/16:3(7Z,10Z,13Z)) + 4 NADPH + O2 → Reduced ferredoxin + 2 H2O + Monogalactosyldiacylglycerol (1-(9Z)-octadecenoyl,2-(4Z,7Z,10Z,13Z)-hexadecatetraenoyl, 18:1(9Z)/16:4(4Z,7Z,10Z,13Z)) + 4 NADP+  (chloroplast)
   Genes: CRv4_Au5_s16_g6229_t1 or CRv4_Au5_s17_g7064_t1 or CRv4_Au5_s3_g10824_t1 or CRv4_Au5_s6_g13523_t1 or CRv4_Au5_s7_g14133_t1

272. Omega-6 desaturase (18:2(9Z,12Z)/16:4(4Z,7Z,10Z,13Z)) (MGDGW6DS1829Z12Z1644Z7Z10Z13Z)
   Oxidized ferredoxin + Monogalactosyldiacylglycerol (1-(9Z)-octadecenoyl,2-(4Z,7Z,10Z,13Z)-hexadecatetraenoyl, 18:1(9Z)/16:4(4Z,7Z,10Z,13Z)) + 4 NADPH + O2 → Reduced ferredoxin + 2 H2O + Monogalactosyldiacylglycerol (1-(9Z,12Z)-octadecadienoyl,2-(4Z,7Z,10Z,13Z)-hexadecatetraenoyl, 18:2(9Z,12Z)/16:4(4Z,7Z,10Z,13Z)) + 4 NADP+  (chloroplast)
   Genes: (CRv4_Au5_s13_g4871_t1 and CRv4_Au5_s16_g6229_t1) or (CRv4_Au5_s13_g4871_t1 and CRv4_Au5_s17_g7064_t1) or (CRv4_Au5_s13_g4871_t1 and CRv4_Au5_s3_g10824_t1) or (CRv4_Au5_s13_g4871_t1 and CRv4_Au5_s6_g13523_t1) or (CRv4_Au5_s13_g4871_t1 and CRv4_Au5_s7_g14133_t1)

273. Omega-6 desaturase (18:2(9Z,12Z)/16:2(7Z,10Z)) (MGDG) (MGDGW6DS1829Z12Z1627Z10Z1)
   Oxidized ferredoxin + Monogalactosyldiacylglycerol (1-(9Z)-octadecenoyl,2-(7Z,10Z)-hexadecadienoyl, 18:1(9Z)/16:2(7Z,10Z)) + 4 NADPH + O2 → Reduced ferredoxin + 2 H2O + Monogalactosyldiacylglycerol (1-(9Z,12Z)-octadecadienoyl,2-(7Z,10Z)-hexadecadienoyl, 18:2(9Z,12Z)/16:2(7Z,10Z)) + 4 NADP+  (chloroplast)
   Genes: (CRv4_Au5_s13_g4871_t1 and CRv4_Au5_s16_g6229_t1) or (CRv4_Au5_s13_g4871_t1 and CRv4_Au5_s17_g7064_t1) or (CRv4_Au5_s13_g4871_t1 and CRv4_Au5_s3_g10824_t1) or (CRv4_Au5_s13_g4871_t1 and CRv4_Au5_s6_g13523_t1) or (CRv4_Au5_s13_g4871_t1 and CRv4_Au5_s7_g14133_t1)

274. Omega-3 desaturase (18:2(9Z,12Z)/16:3(7Z,10Z,13Z)) (MGDG) (MGDGW3DS1829Z12Z1637Z10Z13Z)
   Oxidized ferredoxin + Monogalactosyldiacylglycerol (1-(9Z,12Z)-octadecadienoyl,2-(7Z,10Z)-hexadecadienoyl, 18:2(9Z,12Z)/16:2(7Z,10Z)) + 4 NADPH + O2 → Reduced ferredoxin + 2 H2O + Monogalactosyldiacylglycerol (1-(9Z,12Z)-octadecadienoyl,2-(7Z,10Z,13Z)-hexadecatrienoyl, 18:2(9Z,12Z)/16:3(7Z,10Z,13Z)) + 4 NADP+  (chloroplast)
   Genes: (CRv4_Au5_s1_g1737_t1 and CRv4_Au5_s16_g6229_t1) or (CRv4_Au5_s1_g1737_t1 and CRv4_Au5_s17_g7064_t1) or (CRv4_Au5_s1_g1737_t1 and CRv4_Au5_s3_g10824_t1) or (CRv4_Au5_s1_g1737_t1 and CRv4_Au5_s6_g13523_t1) or (CRv4_Au5_s1_g1737_t1 and CRv4_Au5_s7_g14133_t1)

275. Omega-3 desaturase (18:3(9Z,12Z,15Z)/16:2(7Z,10Z)) (MGDG) (MGDGW3DS1839Z12Z15Z1627Z10Z)
   Oxidized ferredoxin + Monogalactosyldiacylglycerol (1-(9Z,12Z)-octadecadienoyl,2-(7Z,10Z)-hexadecadienoyl, 18:2(9Z,12Z)/16:2(7Z,10Z)) + 4 NADPH + O2 → Reduced ferredoxin + 2 H2O + Monogalactosyldiacylglycerol (1-(9Z,12Z,15Z)-octadecatrienoyl,2-(7Z,10Z)-hexadecadienoyl, 18:3(9Z,12Z,15Z)/16:2(7Z,10Z)) + 4 NADP+  (chloroplast)
   Genes: (CRv4_Au5_s1_g1737_t1 and CRv4_Au5_s16_g6229_t1) or (CRv4_Au5_s1_g1737_t1 and CRv4_Au5_s17_g7064_t1) or (CRv4_Au5_s1_g1737_t1 and CRv4_Au5_s3_g10824_t1) or (CRv4_Au5_s1_g1737_t1 and CRv4_Au5_s6_g13523_t1) or (CRv4_Au5_s1_g1737_t1 and CRv4_Au5_s7_g14133_t1)

276. Omega-3 desaturase (18:3(9Z,12Z,15Z)/16:3(7Z,10Z,13Z)) (MGDG) (MGDGW3DS1839Z12Z15Z1637Z10Z13Z2)
   Oxidized ferredoxin + Monogalactosyldiacylglycerol (1-(9Z,12Z,15Z)-octadecatrienoyl,2-(7Z,10Z)-hexadecadienoyl, 18:3(9Z,12Z,15Z)/16:2(7Z,10Z)) + 4 NADPH + O2 → Reduced ferredoxin + 2 H2O + Monogalactosyldiacylglycerol (1-(9Z,12Z,15Z)-octadecatrienoyl,2-(7Z,10Z,13Z)-hexadecatrienoyl, 18:3(9Z,12Z,15Z)/16:3(7Z,10Z,13Z)) + 4 NADP+  (chloroplast)
   Genes: (CRv4_Au5_s1_g1737_t1 and CRv4_Au5_s16_g6229_t1) or (CRv4_Au5_s1_g1737_t1 and CRv4_Au5_s17_g7064_t1) or (CRv4_Au5_s1_g1737_t1 and CRv4_Au5_s3_g10824_t1) or (CRv4_Au5_s1_g1737_t1 and CRv4_Au5_s6_g13523_t1) or (CRv4_Au5_s1_g1737_t1 and CRv4_Au5_s7_g14133_t1)

277. Monogalatcosyldiacylglycerol 16-carbon delta4-desaturase (18:3(9Z,12Z,15Z)/16:3(4Z,7Z,10Z)) (MGDGD4DS1839Z12Z15Z1634Z7Z10Z)
   Oxidized ferredoxin + Monogalactosyldiacylglycerol (1-(9Z,12Z,15Z)-octadecatrienoyl,2-(7Z,10Z)-hexadecadienoyl, 18:3(9Z,12Z,15Z)/16:2(7Z,10Z)) + 4 NADPH + O2 → Reduced ferredoxin + 2 H2O + Monogalactosyldiacylglycerol (1-(9Z,12Z,15Z)-octadecatrienoyl,2-(4Z,7Z,10Z)-hexadecatrienoyl, 18:3(9Z,12Z,15Z)/16:3(4Z,7Z,10Z)) + 4 NADP+  (chloroplast)
   Genes: CRv4_Au5_s16_g6229_t1 or CRv4_Au5_s17_g7064_t1 or CRv4_Au5_s3_g10824_t1 or CRv4_Au5_s6_g13523_t1 or CRv4_Au5_s7_g14133_t1

278. Monogalatcosyldiacylglycerol 16-carbon delta4-desaturase (18:3(9Z,12Z,15Z)/16:4(4Z,7Z,10Z,13Z)) (MGDGD4DS1839Z12Z15Z1644Z7Z10Z13Z)
   Oxidized ferredoxin + Monogalactosyldiacylglycerol (1-(9Z,12Z,15Z)-octadecatrienoyl,2-(4Z,7Z,10Z)-hexadecatrienoyl, 18:3(9Z,12Z,15Z)/16:3(4Z,7Z,10Z)) + 4 NADPH + O2 → Reduced ferredoxin + 2 H2O + Monogalactosyldiacylglycerol (1-(9Z,12Z,15Z)-octadecatrienoyl,2-(4Z,7Z,10Z,13Z)-hexadecatetraenoyl, 18:3(9Z,12Z,15Z)/16:4(4Z,7Z,10Z,13Z)) + 4 NADP+  (chloroplast)
   Genes: CRv4_Au5_s16_g6229_t1 or CRv4_Au5_s17_g7064_t1 or CRv4_Au5_s3_g10824_t1 or CRv4_Au5_s6_g13523_t1 or CRv4_Au5_s7_g14133_t1

279. Monogalatcosyldiacylglycerol 16-carbon delta4-desaturase (18:2(9Z,12Z)/16:3(4Z,7Z,10Z)) (MGDGD4DS1829Z12Z1634Z7Z10Z)
   Oxidized ferredoxin + Monogalactosyldiacylglycerol (1-(9Z,12Z)-octadecadienoyl,2-(7Z,10Z)-hexadecadienoyl, 18:2(9Z,12Z)/16:2(7Z,10Z)) + 4 NADPH + O2 → Reduced ferredoxin + 2 H2O + Monogalactosyldiacylglycerol (1-(9Z,12Z)-octadecadienoyl,2-(4Z,7Z,10Z)-hexadecatrienoyl, 18:2(9Z,12Z)/16:3(4Z,7Z,10Z)) + 4 NADP+  (chloroplast)
   Genes: CRv4_Au5_s16_g6229_t1 or CRv4_Au5_s17_g7064_t1 or CRv4_Au5_s3_g10824_t1 or CRv4_Au5_s6_g13523_t1 or CRv4_Au5_s7_g14133_t1